S-adenosyl-L-methionine biosynthesis in Helicobacter acinonychis (strain Sheeba)

Class: Amino-acid biosynthesis

Sub-pathway: S-adenosyl-L-methionine from L-methionine
Step 1 of 1: S-adenosylmethionine synthase, gene metK (Hac_0382), UniProt Q17YQ7, EC 2.5.1.6
  L-methionine + ATP + H2O = S-adenosyl-L-methionine + phosphate + diphosphate [RHEA:21080]
  Cofactors: Mg(2+), K(+)
  Location: Cytoplasm
  Evidence for the pathway: by sequence model
